Inference of Protein Complex Activities from Chemical-Genetic Profile and Its Applications: Predicting Drug-Target Pathways
Inference of Protein Complex Activities from Chemical-Genetic Profile and Its Applications: Predicting Drug-Target Pathways. Sangjo Han, et al. PLoS Comput Biol. 2008 Aug;4(8):e1000162. PMC2515108, F5

(A) The most sensitive protein complex to rapamycin, PC 321, is composed of ERG1 and SEC2, both of which are essential genes. Any of components in such complex may be physically or genetically associated with ELP3, TEF4, and TOR1 among gene products deleted in all the sensitive strains to rapamycin. According to model assumption, it can be interpreted as follows: Strains of complex-associated gene deletions have deleterious biological interactions with that complex. It may lead to decrease in the growth fitness of those strains in rapamycin. (B) Target of Rapamycin (TOR) pathway primarily regulated by Target of Rapamycin Complex 1(TORC1) with/without rapamycin. When the rapamycin is treated in a yeast cell, it binds FKBP12, forming toxic complex, which inhibits specifically TOR1, an essential component of TORC1. It gives rise to abnormal TORC1 signaling cascades related to broad biological functions, transcription, translation, mRNA stability and permeability.

Automatic matches of the figure's words to Homo sapiens gene names (unchecked): ELP3
